Glycan: (Gal)2 (ManNAc)1
KEGG glycan G08707

Properties:
- Mass: 545.5
- Composition: (Gal)2 (ManNAc)1

Cross-references:
- CCSD
- GlyTouCan: G90774YN
- JCGGDB: JCGG-STR014192
